Oxygen
Gallus gallus, Comparative Toxicogenomics Database, MeSH D010100

Oxygen deficiency results in increased expression of mRNA:
- HIF1A, NOS2 (PMID 11401503)
- VEGFA (PMID 14991911)

Oxygen deficiency results in decreased expression of mRNA:
- ARNT (PMID 11401503)

Oxygen deficiency results in increased expression of protein:
- TP53 (PMID 10951577)

Interactions in context:
- Tetrachlorodibenzodioxin inhibits the reaction [Oxygen deficiency results in increased expression of HIF1A mRNA] (PMID 14991911)
- Tetrachlorodibenzodioxin inhibits the reaction [Oxygen deficiency results in increased expression of VEGFA mRNA] (PMID 14991911)
